Regulon: AgaR regulon
Species: Clostridium novyi NT
Database: RegPrecise 3
Biological process: N-acetylgalactosamine utilization
Regulator family: GntR/Others
Regulator locus tag: NT01CX_0293, NT01CX_0302
Regulog: AgaR - Clostridia-1
Regulator type: Transcription factor
Size: 12 genes in 5 operons
Method: comparative genomics reconstruction; positions are relative to the first gene's start codon

Regulated operons:
Operon agaR
  Site: CAACTTGTTCGTACAAGTTG at -350 (score 4.1)
  agaR (NT01CX_0302): Transcriptional regulator of N-Acetylgalactosamine utilization, GntR family
Operon Cbei_1383-NT01CX_0300
  Site: CAACTTGTACGAACAAGTTG at -76 (score 4.1)
  Cbei_1383 (NT01CX_0301): Predicted N-acetylgalactosamine permease
  NT01CX_0300: N-acetylglucosamine-6-sulfatase
Operon agaR
  Site: TAAGTGGTATGTACAACATG at -41 (score 4.8)
  agaR (NT01CX_0293): Transcriptional regulator of N-Acetylgalactosamine utilization, GntR family
Operon agaS-agaA-agaY-agaZ
  Site: TAACTGGTAATGACAACACA at -53 (score 5.1)
  agaS (NT01CX_0292): Galactosamine-6-phosphate isomerase (EC 5.3.1.-)
  agaA (NT01CX_0291): N-acetylgalactosamine-6-phosphate deacetylase (EC 3.5.1.25)
  agaY (NT01CX_0290): Tagatose 1,6-diphosphate aldolase (EC 4.1.2.40)
  agaZ (NT01CX_0289): Tagatose-6-phosphate kinase (EC 2.7.1.144) / 1-phosphofructokinase (EC 2.7.1.56)
Operon NT01CX_0299-NT01CX_0298-NT01CX_0297-agaK2
  Sites: AATGTGGTAATAACAACATT at -317 (score 5.8); GAACTGGTAATGACAACATT at -235 (score 5.3)
  NT01CX_0299: Predicted N-acetylgalactosamine permease
  NT01CX_0298: conserved hypothetical protein
  NT01CX_0297: N-acetylgalactosamine 6-sulfate sulfatase
  agaK2 (NT01CX_0296): Predicted N-acetylgalactosamine kinase (EC 2.7.1.157)
